Protein glycosylation in Campylobacter jejuni (strain RM1221)

Class: Protein modification

Member: Undecaprenyl-diphosphooligosaccharide--protein glycotransferase, gene pglB (CJE1268), UniProt Q5HTX9, EC 2.4.99.19
  tritrans,heptacis-undecaprenyl diphosphooligosaccharide + [protein]-L-asparagine = tritrans,heptacis-undecaprenyl diphosphate + a glycoprotein with the oligosaccharide chain attached by N-beta-D-glycosyl linkage to protein L-asparagine. PMID:20007322
  Cofactors: Mg(2+), Mn(2+)
  Location: Cell inner membrane; Multi-pass membrane protein
  Function: Oligosaccharyltransferase that catalyzes the transfer of a preassembled heptasaccharide from a lipid donor to an asparagine residue in nascent polypeptide chains, affording a beta-linked glycan to the asparagine side chain of target proteins.
  Function: Oligosaccharyl transferase (OST) that catalyzes the initial transfer of a defined glycan (GalNAc(2)GlcGalNAc(3)Bac(NAc)(2) in eubacteria, where Bac(NAc)(2) is di-N-acetyl bacillosamine) from the lipid carrier undecaprenol-pyrophosphate to an asparagine residue within an Asp/Glu-Asn-Xaa-Ser/Thr consensus motif in nascent polypeptide chains, the first step in protein N-glycosylation.
  Evidence for the pathway: by similarity
